Ptprc: innate immunity interactions
Curated in InnateDB. Organism: Mus musculus.

Cd22 physically interacts with Ptprc (physical interaction). surface plasmon resonance, epithelial cell, ovary cell line, PMID 12115612
Mrc1 interacts with Ptprc (physical association). affinity chromatography technology, PMID 10575006